The Mitochondrial Carrier (MC) Family (TC 2.A.29) (part 2 of 3)
============================================================

Transporter Classification Database family. Class 2: Electrochemical Potential-driven Transporters; subclass 2.A: Porters (uniporters, symporters, antiporters). Superfamily: Mitochondrial Carrier (MC) Superfamily. 177 transport systems.

2.A.29.5.9  Putative mitochondrial ferrous iron (Fe2+) importer of 1199 aas and 6 TMSs with a 1 (N-terminus) + 3 (residues 710 - 870) + 2 (C-terminus) TMSs.
Example: Fe3+ importer of Plasmodium falciparum
Substrates: iron(2+)
Protein: PF3D7_0905200 (Q8I397) - Putative mitoferrin - Plasmodium falciparum (isolate 3D7) - 4 TMS - Membrane / Multi-pass membrane protein

2.A.29.6.1  Peroxisomal carrier, PMP47. May be a transporter for several enzyme cofactors (based on similarity to human PMP34 (TC# 2.A.29.20.1)
Example: PMP47 of Candida boidinii [Yeast]
Protein: PMP47B (Q00319) - Peroxisomal membrane protein PMP47B - Candida boidinii (Yeast) - 7 TMS - Peroxisome membrane / Multi-pass membrane protein
PMIDs: 7871884
Pfam: PF00153

2.A.29.6.2  Peroxysomal/glyoxysomal PMP38 (PXN) of 331 aas. Mediates NAD import into peroxisomes. Favors NAD (in)/AMP(out) antiport, but can also catalyze unidirectional transport that might be essential under special conditions. Transports CoA, dephospho-CoA, acetyl-CoA, adenosine 3'',5''-diphosphate (PAP), NAD , AMP, ADP and NADH, but not ATP, GTP, GDP, NADPH, NADP or FAD. Required for peroxisomeal proliferation (Mano et al. 2011; Agrimi et al. 2012; Bernhardt et al. 2012).
Example: PMP38 of Arabidopsis thaliana [Plants]
Substrates: adenosine 5'-monophosphate, ADP, coenzyme A, acetyl-CoA, 3'-dephospho-CoA, adenosine 3',5'-bismonophosphate, NAD(+), NADH
Protein: PXN (O04200) - Peroxisomal nicotinamide adenine dinucleotide carrier - Arabidopsis thaliana (Mouse-ear cress) - 5 TMS - Glyoxysome membrane / Multi-pass membrane protein

2.A.29.7.1  Tricarboxylate carrier (exchanges a tricarboxylate (citrate, isocitrate, cis-aconitate) + H+ for another tricarboxylate + H+, a dicarboxylate (malate, succinate) or phosphoenolpyruvate).
Example: Citrate carrier of Rattus norvegicus [Animals]
Substrates: hydron, citrate salt, malate(2-), succinate(2-), phosphoenolpyruvate, cis-aconitate(3-), isocitrate(3-)
Protein: Slc25a1 (P32089) - Tricarboxylate transport protein, mitochondrial - Rattus norvegicus (Rat) - 3 TMS - Mitochondrion inner membrane / Multi-pass membrane protein
PMIDs: 8514800, 15489334
Pfam: PF00153

2.A.29.7.2  Citrate/malate exchange carrier CIC (CTP); tricarboxylate carrier (citrate·H+/malate, PEP) (SLC25A1). Missense mutations in the SLC25A1 gene lead to an autosomal recessive neurometabolic disorder characterised by neonatal-onset encephalopathy with severe muscular weakness, intractable seizures, respiratory distress, and lack of psychomotor development, often resulting in early death. Majd et al. 2018 measured the effect of all twelve known pathogenic mutations on transport activity. These mutations abolished transport of citrate completely, or reduced the transport rate by >70%, indicating that impaired citrate transport is the most likely primary cause of the disease. The human citrate carrier predominantly transports citrate, isocitrate, cis-aconitate, phosphoenolpyruvate and malate. Export of citrate from the mitochondrion cannot be fully compensated by other pathways, restricting the cytosolic production of acetyl-CoA that is required for the synthesis of lipids, sterols, dolichols and ubiquinone, which in turn explains the severe disease phenotypes (Majd et al. 2018). The prostate produces and releases large amounts of citrate. Mazurek et al. 2010 cloned the citrate transporter from human prostate epithelial cell plasma membranes.The prostatic carrier is an isoform of the mitochondrial transporter SLC25A1 with a different first exon. The cloned protein is the main prostatic transporter responsible for citrate release. The mitochondrial citrate carrier SLC25A1 regulates metabolic reprogramming and morphogenesis in the developing heart (Ohanele et al. 2024).
Example: SLC25A1 of Homo sapiens [Animals]
Substrates: hydron, citrate salt, malate(2-), phosphoenolpyruvate, cis-aconitate(3-), isocitrate(3-)
Protein: SLC25A1 (P53007) - Tricarboxylate transport protein, mitochondrial - Homo sapiens (Human) - 5 TMS - Mitochondrion inner membrane / Multi-pass membrane protein
OMIM: 190315
PMIDs: 8666394, 8660975, 14702039, 15489334, 19608861, 21269460
Pfam: PF00153

2.A.29.7.3  Citrate transport protein, CTP1. Catalyzes obligatory exchange of the dibasic form of tricarboxylates (citrate and isocitrate) for other tricarboxylates. Two citrate binding sites per monomer have been identified (Ma et al., 2007). Mutations in residues in internal or external pore regions can relax the specificity, converting CTP1 into a nonspecific anion carrier. The data is consistent with outward-facing, occluded, and inward-facing states.
Example: CTP1 of Saccharomyces cerevisiae (P38152) [Yeast]
Substrates: citrate salt, tricarboxylic acid trianion, isocitrate(3-)
Protein: CTP1 (P38152) - Tricarboxylate transport protein - Saccharomyces cerevisiae (strain ATCC 204508 / S288c) (Baker's yeast) - 4 TMS - Mitochondrion inner membrane / Multi-pass membrane protein
PMIDs: 7876161, 8091861, 7813418
Pfam: PF00153

2.A.29.7.4  The fruit fly citrate uptake carrier, CIC (expressed at all stages of development; same substrate as for other eukaryotic tricarboxylate transporters (Carrisi et al., 2008).
Example: CIC of Drosophila melanogaster (Q7KSQ0) [Animals]
Substrates: citrate salt
Protein: sea (Q7KSQ0) - CG6782, isoform A - Drosophila melanogaster (Fruit fly) - 6 TMS - Membrane / Multi-pass membrane protein
PMIDs: 12537572, 10731132
Pfam: PF00153

2.A.29.7.5  The citrate carrier (CIC) (Madeo et al., 2009)
Example: CIC of Anguilla anguilla (Q1ENH3) [Animals]
Substrates: citrate salt
Protein: Q1ENH3 - Citrate transporter - Anguilla anguilla (European freshwater eel) - 6 TMS
PMIDs: 17113102
Pfam: PF00153

2.A.29.8.1  Mitochondrial carnitine/acyl carnitine carrier (CAC)
Example: CAC of Rattus norvegicus [Mammals]
Substrates: carnitinium, S-adenosyl-L-methionine
Protein: Slc25a20 (P97521) - Mitochondrial carnitine/acylcarnitine carrier protein - Rattus norvegicus (Rat) - 6 TMS - Mitochondrion inner membrane / Multi-pass membrane protein
Structures: 2BMN
PMIDs: 9032458
Pfam: PF00153

2.A.29.8.2  Embryonic differentiation (DIF-1) protein
Example: DIF-1 of Caenorhabditis elegans [Animals]
Protein: dif-1 (Q27257) - Protein dif-1 - Caenorhabditis elegans - 6 TMS - Mitochondrion inner membrane / Multi-pass membrane protein
PMIDs: 7803813, 7774589, 9851916
Pfam: PF00153

2.A.29.8.3  Human mitochondrial carnitine/acyl carnitine carrier, CAC; carnitine/acyl carnitine translocase (CACT). Defects in CACT (SLC25A20) cause CACT deficiency [MIM212138] (autosomal recessive; lethal) (Indiveri et al., 2011). A type of fluorescent probes (BCT) have a minimalist structural design based on the highly efficient and photostable BODIPY chromophore and carnitine as a biotargeting element. Both units are orthogonally bonded through a common boron atom, thus avoiding the use of complex polyatomic connectors. In contrast to previously known mitochondria-specific dyes, BCTs selectively label these organelles regardless of their transmembrane potential and in an enantioselective way. Carnitine-acylcarnitine translocase (CACT) is the key transporter for BCTs, which behave as acylcarnitine biomimetics (Blázquez-Moraleja et al. 2019). Long-chain fatty acylcarnitine binding to the mitochondrial carnitine/acylcarnitine carrier has been demonstrated (Zhang et al. 2022). Proline/Glycine residues of the PG-levels guide conformational changes along the transport cycle in CAC (SLC25A20).
Example: SLC25A20 of Homo sapiens [Animals]
Substrates: carnitinium, S-adenosyl-L-methionine
Protein: SLC25A20 (O43772) - Mitochondrial carnitine/acylcarnitine carrier protein - Homo sapiens (Human) - 6 TMS - Mitochondrion inner membrane / Multi-pass membrane protein
OMIM: 212138
PMIDs: 9399886, 9837782, 14702039, 15489334, 12859414, 15057979, 15365988, 21269460
Pfam: PF00153

2.A.29.8.4  Carnitine carrier, CRC1. Exchanges carnitine for acetylcarnitine (Palmieri et al. 2006).
Example: CRC1 of Saccharomyces cerevisiae (Q12289) [Yeast]
Substrates: carnitinium
Protein: CRC1 (Q12289) - Mitochondrial carnitine carrier - Saccharomyces cerevisiae (strain ATCC 204508 / S288c) (Baker's yeast) - 5 TMS - Mitochondrion inner membrane / Multi-pass membrane protein
PMIDs: 10622748, 9200815, 9169874, 17322287, 10545096
Pfam: PF00153

2.A.29.8.5  The carnitine:acylcarnitine exchange translocase, CACL. CACL is similar in tissue distribution to that of CACT (TC# 2.A.29.8.3); both are expressed at a higher level in tissues using fatty acids as fuels, except the brain, where only CACL is expressed (Sekoguchi et al., 2003)
Example: CACL of Homo sapiens (Q8BL03) [Animals]
Substrates: carnitinium, S-adenosyl-L-methionine
Protein: Slc25a29 (Q8BL03) - Mitochondrial basic amino acids transporter - Mus musculus (Mouse) - 4 TMS - Mitochondrion inner membrane / Multi-pass membrane protein
PMIDs: 12882971, 16141072, 15489334
Pfam: PF00153

2.A.29.8.6  The mitochondrial basic amino acid transporter, in mBAC1 (transports the basic L-amino acids arginine, lysine, ornithine, and histidine in order of decreasing affinity; does not transport citrulline; expressed in stems, leaves, flowers, siliques, and seedlings; Km for arg=0.2mM) (Hoyos et al., 2003)
Example: mBAC1 of Arabidopsis thaliana (Q84UC7) [Plants]
Substrates: L-lysine, L-ornithine, L-arginine, L-histidine
Protein: BAC1 (Q84UC7) - Mitochondrial arginine transporter BAC1 - Arabidopsis thaliana (Mouse-ear cress) - 6 TMS - Plastid / Multi-pass membrane protein
PMIDs: 10617197
Pfam: PF00153

2.A.29.8.7  solute carrier family 25, member 45 of 288 aas and 6 putative TMSs. It may transport nucleobase-containing substrates (Meixner et al. 2020).
Example: SLC25A45 of Homo sapiens [Animals]
Protein: SLC25A45 (Q8N413) - Methylated amino-acid transporter SLC25A45 - Homo sapiens (Human) - 6 TMS - Mitochondrion inner membrane / Multi-pass membrane protein
PMIDs: 16554811, 15489334, 16949250
Pfam: PF00153

2.A.29.8.8  solute carrier family 25, member 48. May be associated with Parkinson's disease (Gutiérrez-Aguilar and Baines 2013). SLC25A48 imports choline into human mitochondria. Human loss-of-function mutations in SLC25A48 show impaired choline transport into mitochondria and are associated with elevated urine and plasma choline levels (Patil et al. 2024).
Example: SLC25A48 of Homo sapiens [Animals]
Protein: SLC25A48 (Q6ZT89) - Solute carrier family 25 member 48 - Homo sapiens (Human) - 6 TMS - Mitochondrion inner membrane / Multi-pass membrane protein
PMIDs: 14702039, 15372022, 15489334
Pfam: PF00153

2.A.29.8.9  Mitochondrial carrier protein CACL (CACT-like) (Solute carrier family 25 member 29). Transports basic amino acids (Porcelli et al. 2014). It transports arginine, lysine, homoarginine, methylarginine and, to a much lesser extent, ornithine and histidine. Carnitine and acylcarnitines were not transported by SLC25A29. This carrier catalyzes substantial uniport besides counter-exchange transport and exhibits a high transport affinity for arginine and lysine. It is saturable and inhibited by mercurial compounds and other inhibitors of mitochondrial carriers to various degrees. The main physiological role of SLC25A29 is to import basic amino acids into mitochondria for mitochondrial protein synthesis and amino acid degradation (Porcelli et al. 2014).
Example: SLC25A29 of Homo sapiens [Animals]
Substrates: L-homoarginine, ornithine, arginine, dimethylarginine, histidine
Protein: SLC25A29 (Q8N8R3) - Mitochondrial basic amino acids transporter - Homo sapiens (Human) - 2 TMS - Mitochondrion inner membrane / Multi-pass membrane protein
PMIDs: 14702039
Pfam: PF00153

2.A.29.8.10  Solute carrier family 25 member 47 (Hepatocellular carcinoma down-regulated mitochondrial carrier protein)
Example: SLC25A47 of Homo sapiens [Animals]
Protein: SLC25A47 (Q6Q0C1) - Solute carrier family 25 member 47 - Homo sapiens (Human) - 4 TMS - Mitochondrion inner membrane / Multi-pass membrane protein
PMIDs: 15322095, 15221005, 14702039, 15489334
Pfam: PF00153

2.A.29.8.11  Mitochondrial glutamate carrier protein YMC2, of 329 aas and 6 TMSs. Ymc2p transports glutamate, and to a much lesser extent L-homocysteinesulfinate, but not other amino acids and tested metabolites. Transport was saturable, inhibited by mercuric chloride and dependent on the proton gradient across the proteoliposomal membrane. It transport glutamate across the mitochondrial inner membrane and thereby play a role in intermediary metabolism, C1 metabolism and mitochondrial protein synthesis (Porcelli et al. 2018).
Example: YMC2 of Saccharomyces cerevisiae [Fungi]
Substrates: L-glutamate(1-)
Protein: YMC2 (P38087) - Carrier protein YMC2, mitochondrial - Saccharomyces cerevisiae (strain ATCC 204508 / S288c) (Baker's yeast) - 6 TMS - Mitochondrion inner membrane / Multi-pass membrane protein
PMIDs: 7900426, 7813418, 17322287, 14562106
Pfam: PF00153

2.A.29.8.12  Carrier protein YMC1, mitochondrial
Example: YMC1 of Saccharomyces cerevisiae [Fungi]
Protein: YMC1 (P32331) - Mitochondrial glycine transporter YMC1 - Saccharomyces cerevisiae (strain ATCC 204508 / S288c) (Baker's yeast) - 4 TMS - Mitochondrion inner membrane / Multi-pass membrane protein
PMIDs: 8488731, 9169875
Pfam: PF00153

2.A.29.8.13  Basic amino acid carrier2, BAC2 of 296 aas and 6 TMSs. This hyperosmotic stress-inducible porter transports proline in addition to basic amino acids (Toka et al. 2010).
Example: BAC2 of Arabidopsis thaliana [Plants]
Substrates: lysine, arginine, proline, histidine
Protein: BAC2 (Q9CA93) - Mitochondrial arginine transporter BAC2 - Arabidopsis thaliana (Mouse-ear cress) - 6 TMS - Mitochondrion inner membrane / Multi-pass membrane protein

2.A.29.8.14  Low-CO2-inducible chloroplast envelope protein, Ccp1, of 358 aas and 6 or 7 TMSs. Probabe HCO3- concentrating transporter (Atkinson et al. 2016). May be present in mitochondria rather than chloroplasts. Ccp2 (O24451) is 96% identical to Ccp1.
Example: Ccp1 of Chlamydomonas reinhardtii (Chlamydomonas smithii)
Substrates: hydrogencarbonate
Protein: CHLRE_04g223300v5 (A8IT08) - Low-CO2-inducible chloroplast envelope protein - Chlamydomonas reinhardtii - 5 TMS

2.A.29.8.15  Mitochondrial Mg2+ exporter, Mme1 of 299 aas and 6 TMSs (Cui et al. 2016).
Example: Mme1 of Drosophila melanogaster
Substrates: magnesium(2+)
Protein: MME1 (Q9VM51) - Mitochondrial magnesium exporter 1 - Drosophila melanogaster (Fruit fly) - 6 TMS - Mitochondrion membrane / Multi-pass membrane protein

2.A.29.8.16  L-glutamate transporter of 300 aas and 6 TMSs, A BOUT DE SOUFFLE or BOU. It transports glutamate across the mitochondrial inner membrane and thereby play a role in intermediary metabolism, C1 metabolism and mitochondrial protein synthesis (Porcelli et al. 2018). It is involved in the transition from the embryonic stage to the juvenile autotrophic stage, and it required for postembryonic growth in the light.required for postembryonic growth in the light.required for postembryonic growth in the light.required for postembryonic growth in the light.is required for seedling development in the light (Lawand et al. 2002), maybe because it is essential for the function of photorespiratory metabolism (Eisenhut et al. 2013).
Example: BOU of Arabidopsis thaliana (Mouse-ear cress)
Substrates: L-glutamate(1-)
Protein: BOU (Q93XM7) - Mitochondrial carnitine/acylcarnitine carrier-like protein - Arabidopsis thaliana (Mouse-ear cress) - 5 TMS - Mitochondrion inner membrane / Multi-pass membrane protein

2.A.29.9.1  Mitochondrial basic amino acid carrier (BAAC)
Example: BAAC of Neurospora crassa [Fungi]
Substrates: lysine, arginine, histidine
Protein: arg-13 (Q01356) - Amino-acid transporter arg-13 - Neurospora crassa (strain ATCC 24698 / 74-OR23-1A / CBS 708.71 / DSM 1257 / FGSC 987) - 3 TMS - Mitochondrion inner membrane / Multi-pass membrane protein
PMIDs: 8807290, 12712197
Pfam: PF00153

2.A.29.9.2  Ornithine/arginine carrier, ORT1 or ARG11 (Palmieri et al., 1997). Catalyzes H+:ornithine antiport for the export of ornithine from mitochondria (Palmieri et al. 2006).
Example: ORT1 of Saccharomyces cerevisiae (Q12375) [Yeast]
Substrates: ornithine, arginine
Protein: ORT1 (Q12375) - Mitochondrial ornithine transporter 1 - Saccharomyces cerevisiae (strain ATCC 204508 / S288c) (Baker's yeast) - 2 TMS - Mitochondrion inner membrane / Multi-pass membrane protein
PMIDs: 8798783, 8904341, 9200815, 9169874, 14562106
Pfam: PF00153

2.A.29.9.3  Uncharacterized protein of 416 aas and 6 - 7 TMSs, MITC1.
Example: MITC1 of Chlamydomonas reinhardtii (Chlamydomonas smithii)
Protein: CHLRE_11g467535v5 (A8JF47) - Mitochondrial carrier protein - Chlamydomonas reinhardtii - 4 TMS

2.A.29.10.1  Flavin adenine dinucleotide (FAD) carrier (FADC; FLX1) (catalyzes FAD export from the mitochondrion) (Bafunno et al., 2004)
Example: FLX1 of Saccharomyces cerevisiae [Yeast]
Substrates: FAD
Protein: FLX1 (P40464) - Mitochondrial FAD carrier protein FLX1 - Saccharomyces cerevisiae (strain ATCC 204508 / S288c) (Baker's yeast) - 4 TMS - Mitochondrion inner membrane / Multi-pass membrane protein
PMIDs: 8631763, 9169870, 17322287
Pfam: PF00153

2.A.29.10.2  Mitochondrial folate transporter, hMFT
Example: SLC25A32 of Homo sapiens [Animals]
Substrates: folic acid
Protein: SLC25A32 (Q9H2D1) - Solute carrier family 25 member 32 - Homo sapiens (Human) - 6 TMS - Mitochondrion inner membrane / Multi-pass membrane protein
OMIM: 610815
PMIDs: 10978331, 14702039, 15489334
Pfam: PF00153

2.A.29.10.3  Chloroplast folate/folate derivative transporter, AtFOLT1 (Bedhomme et al., 2005; Haferkamp and Schmitz-Esser 2012)
Example: AtFOLT1 of Arabidopsis thaliana (CAH65737) [Plants]
Substrates: folic acid
Protein: FOLT1 (Q4A3R4) - Folate transporter 1, chloroplastic - Arabidopsis thaliana (Mouse-ear cress) - 4 TMS - Membrane / Multi-pass membrane protein
PMIDs: 16055441
Pfam: PF00153

2.A.29.10.4  Mitochondrial pyrimidine nucleotide transporter, RIM2 (transports TTP (Km= 200 μM), UTP (Km= 400 μM) and CTP (Km= 440 μM). Catalyzes electroneutral TTP/TMP and TTP/TDP antiport. Deoxy pyrimidine nucleotides are also transported) (Marobbio et al., 2006). Pyrimidine trinucleotide transporter, RIM2 (transports TTP, CTP and UTP) (Todisco et al., 2006)
Example: RIM2 of Saccharomyces cerevisiae (P38127) [Yeast]
Substrates: TDP(3-), thiamine(1+) monophosphate, CTP, dTTP, UTP, pyrimidine
Protein: RIM2 (P38127) - Mitochondrial pyrimidine nucleotide transporter RIM2 - Saccharomyces cerevisiae (strain ATCC 204508 / S288c) (Baker's yeast) - 4 TMS - Mitochondrion inner membrane / Multi-pass membrane protein
PMIDs: 8346681, 7813418, 17322287
Pfam: PF00153

2.A.29.10.5  The mitochondrial NAD+ uptake transporter, Ndt1 (also transports (d)AMP and (d)GMP but not α-NAD+, NADH, NADP+, or NADPH. Transport is saturable with an apparent Km of 0.38mM for NAD+). (70% identical to Ndt2 which also takes up NAD+). The main role of Ndt1p and Ndt2p is to import NAD+ into mitochondria by unidirectional transport or by exchange with intramitochondrially generated (d)AMP and (d)GMP (Todisco et al., 2006)
Example: Ndt1 of Saccharomyces cerevisiae (P40556) [Yeast]
Substrates: guanosine 5'-monophosphate, adenosine 5'-monophosphate, NAD(+)
Protein: YIA6 (P40556) - Mitochondrial nicotinamide adenine dinucleotide transporter 1 - Saccharomyces cerevisiae (strain ATCC 204508 / S288c) (Baker's yeast) - 4 TMS - Mitochondrion inner membrane / Multi-pass membrane protein
PMIDs: 9169870, 16847258
Pfam: PF00153

2.A.29.10.6  solute carrier family 25 (pyrimidine nucleotide carrier ), member 36
Example: SLC25A36 of Homo sapiens [Animals]
Substrates: pyrimidine
Protein: SLC25A36 (Q96CQ1) - Solute carrier family 25 member 36 - Homo sapiens (Human) - 2 TMS - Mitochondrion inner membrane / Multi-pass membrane protein
PMIDs: 14702039, 16641997, 15489334, 11230166, 17210862
Pfam: PF00153

2.A.29.10.7  solute carrier family 25 (pyrimidine nucleotide carrier), member 33
Example: SLC25A33 of Homo sapiens [Animals]
Substrates: pyrimidine
Protein: SLC25A33 (Q9BSK2) - Solute carrier family 25 member 33 - Homo sapiens (Human) - 6 TMS - Mitochondrion inner membrane / Multi-pass membrane protein
PMIDs: 14715278, 16710414, 15489334, 16949250
Pfam: PF00153

2.A.29.10.8  Mitochondrial nicotinamide adenine dinucleotide transporter 2, NDT2 (Mitochondrial NAD+ transporter 2) (Todisco et al. 2006).
Example: YEA6 of Saccharomyces cerevisiae [Fungi]
Substrates: NAD(+)
Protein: YEA6 (P39953) - Mitochondrial nicotinamide adenine dinucleotide transporter 2 - Saccharomyces cerevisiae (strain ATCC 204508 / S288c) (Baker's yeast) - 6 TMS - Mitochondrion inner membrane / Multi-pass membrane protein
PMIDs: 9169868, 9178508, 14562106, 16291748, 17563356
Pfam: PF00153

2.A.29.10.9  ADP/ATP-specific mitochondrial carrier (MC) in mitosomes (reduced mitochondria incapable of ATP synthesis) (Williams et al., 2008).
Example: MC in Antonospora locustae (Q4VFZ9) [Microsporidian]
Substrates: ADP, ATP
Protein: Q4VFZ9 - Putative mitochondrial carrier - Antonospora locustae (Nosema locustae). - Antonospora locustae (Nosema locustae) - 5 TMS - Secreted
PMIDs: 15927004, 18078956
Pfam: PF00153

2.A.29.10.10  Mitochondrial NAD /NADP carrier, NDT2; counter exchange substrates include ADP and AMP (Palmieri et al., 2009).
Example: NDT2 of Arabidopsis thaliana (Q8RWA5) [Plants]
Substrates: adenosine 5'-monophosphate, ADP, NAD(+), NADP(+)
Protein: NDT2 (Q8RWA5) - Nicotinamide adenine dinucleotide transporter 2, mitochondrial - Arabidopsis thaliana (Mouse-ear cress) - 5 TMS - Cell inner membrane / Lipid-anchor
PMIDs: 11130712
Pfam: PF00153

2.A.29.10.11  Chloroplastic (plastidic) NAD/NADP carrier, NDT1; of 312 aas and 6 or 7 TMSs. It catalyzes counter exchange (antiport) of substrates: ADP and AMP (Palmieri et al., 2009).
Example: NDT1 of Arabidopsis thaliana (O22261) [Plants]
Substrates: adenosine 5'-monophosphate, ADP, NAD(+), NADP(+)
Protein: NDT1 (O22261) - Nicotinamide adenine dinucleotide transporter 1, chloroplastic - Arabidopsis thaliana (Mouse-ear cress) - 4 TMS - Cell outer membrane / Peripheral membrane protein
PMIDs: 10617197, 16055441, 12093376
Pfam: PF00153

2.A.29.10.12  Mitochondrial carrier, AMC1; MC2, (unknown substate) of 360 aas and 6 or 7 TMSs.
Example: AMC1 of Plasmodium falciparum
Protein: PF3D7_0108800 (Q8I254) - Mitochondrial carrier protein, putative - Plasmodium falciparum (isolate 3D7) - 7 TMS - Membrane / Multi-pass membrane protein

2.A.29.10.13  
Substrates: sodium(1+)

2.A.29.10.14  
Substrates: NAD(+)

2.A.29.11.1  The Plastid (Amyloplast) ADP-glucose transporter Brittle endosperm 1 (BT1) (Kirchberger et al., 2007).
Example: BT1 of Zea mays [Plants]
Substrates: ADP, glucose
Protein: BT1 (P29518) - Adenine nucleotide transporter BT1, chloroplastic/amyloplastic/mitochondrial - Zea mays (Maize) - 4 TMS - Plastid / Multi-pass membrane protein
PMIDs: 1668652
Pfam: PF00153

2.A.29.11.2  The Adenine nucleotide uniporter, BT1 (Leroch et al., 2005).
Example: BT1 of Solanum tuberosum (Q9ZNY4) [Plants]
Substrates: adenine
Protein: Q9ZNY4 - BT1 - Solanum tuberosum (Potato) - 5 TMS - Cell membrane / Multi-pass membrane protein
Pfam: PF00153

2.A.29.11.3  The plastid ADP-glucose transporter, Nst1 (~90% identical to and probably orthologous with 2.A.29.11.1.) (Haferkamp, 2007).
Example: Nst1 of Hordeum vulgare (Q6E5A5) [Plants]
Substrates: ADP, glucose
Protein: LOC123402338 (Q6E5A5) - Plastidial ADP-glucose transporter - Hordeum vulgare var. distichum PE=2 SV=2 - 4 TMS - Membrane / Multi-pass membrane protein
PMIDs: 15299120
Pfam: PF00153

2.A.29.11.4  Adenine nucleotide (ATP, ADP) carrier, ANT1; BRITTLE-1. Present in both mitochondria and plastids (Haferkamp and Schmitz-Esser 2012).
Example: ANT1 of Arabidopsis thaliana [Plants]
Substrates: ADP, ATP
Protein: BT1 (Q9SUV1) - Adenine nucleotide transporter BT1, chloroplastic/mitochondrial - Arabidopsis thaliana (Mouse-ear cress) - 2 TMS

2.A.29.11.5  Hydrogenosome ATP/ADP antiporter, HMP31 (Tjaden et al., 2004)
Example: HMP31 of Trichomonas gallinae (AAP30846) [Anaerobic flagellates]
Protein: Q86DE1 - Hmp31 - Trichomonas gallinae - 4 TMS - Mitochondrion inner membrane / Multi-pass membrane protein
Pfam: PF00153

2.A.29.11.6  ADP:ATP carrier-2 of 6 TMSs and 401 aas.
Example: Carrier of Trichomonas vaginalis
Substrates: anion, ADP, ATP
Protein: A2FII9 - Mitochondrial carrier protein - Trichomonas vaginalis - 5 TMS

2.A.29.11.7  Mitochondrial carrier of 304 aas and 6 TMSs.
Example: Carrier of Trichomonas vaginalis
Protein: A2DUD3 - Mitochondrial carrier protein - Trichomonas vaginalis - 5 TMS

2.A.29.11.8  Putative Thiamine-pyrophosphate (TPP):nucleotide antiporter, TPC or DNG, of 576 aas and 6 TMSs with 1 TMS (N-terminal) + 5 TMSs (residues 380 -576) (Wunderlich 2022).
Example: TPC of Plasmodium falciparum
Substrates: thiamine(1+) diphosphate, nucleotide
Protein: PF3D7_1368700 (Q8ID23) - Mitochondrial carrier protein, putative - Plasmodium falciparum (isolate 3D7) - 1 TMS - Membrane / Multi-pass membrane protein

2.A.29.12.1  Grave’s disease carrier (GDC) protein. Transports coenzyme A and/or a coenzyme A precursor (Vozza et al. 2016). SLC25A16 is the human orthologue.
Example: GDC of Bos taurus [Mammals]
Substrates: coenzyme A
Protein: SLC25A16 (Q01888) - Mitochondrial coenzyme A transporter SLC25A16 - Bos taurus (Bovine) - 6 TMS - Mitochondrion inner membrane / Multi-pass membrane protein
PMIDs: 1457817
Pfam: PF00153

2.A.29.12.2  Mitochondrial exchange transporter for Coenzyme A and adenosine 3', 5'-diphosphate, SLC25A42 (also transports dephospho-Coenzyme A, and ADP; Fiermonte et al. 2009). SLC25A42 deficiency leads to a congenital disease with a heterogeneous clinical presentation, including myopathy, developmental delay, lactic acidosis, encephalopathy and other symptoms (Heckmann et al. 2024).
Example: SLC25A42 of Homo sapiens [Animals]
Substrates: ADP, coenzyme A
Protein: SLC25A42 (Q86VD7) - Mitochondrial coenzyme A transporter SLC25A42 - Homo sapiens (Human) - 5 TMS - Mitochondrion inner membrane / Multi-pass membrane protein
OMIM: 610823
PMIDs: 15057824, 15489334, 16949250, 18187866
Pfam: PF00153

2.A.29.12.3  solute carrier family 25; mitochondrial carrier; Graves disease autoantigen, member 16. It is a Coenzyme A transporter (Gutiérrez-Aguilar and Baines 2013).
Example: SLC25A16 of Homo sapiens [Animals]
Substrates: coenzyme A
Protein: SLC25A16 (P16260) - Mitochondrial coenzyme A transporter SLC25A16 - Homo sapiens (Human) - 6 TMS - Mitochondrion inner membrane / Multi-pass membrane protein
PMIDs: 2575220, 1457817, 14702039, 15164054, 15489334, 11158296
Pfam: PF00153

2.A.29.12.4  Mitochondrial Coenzyme A carrier protein, LEU5 or Leu-5 (Gutiérrez-Aguilar and Baines 2013).
Example: LEU5 of Saccharomyces cerevisiae [Fungi]
Substrates: coenzyme A
Protein: LEU5 (P38702) - Mitochondrial coenzyme A transporter LEU5 - Saccharomyces cerevisiae (strain ATCC 204508 / S288c) (Baker's yeast) - 4 TMS - Mitochondrion inner membrane / Multi-pass membrane protein
PMIDs: 8091229, 11158296
Pfam: PF00153

2.A.29.12.5  Coenzyme A transporter of 331 aas (Zallot et al. 2013).
Example: Coenzyme A transporter of Arabidopsis thaliana [Plants]
Substrates: coenzyme A
Protein: COAC1 (F4HW79) - Mitochondrial carrier protein CoAc1 - Arabidopsis thaliana (Mouse-ear cress) - 5 TMS

2.A.29.12.6  Coenzyme A transporter of 325 aas (Zallot et al. 2013).
Example: Coenzyme A transporter of Arabidopsis thaliana [Plants]
Substrates: coenzyme A
Protein: COAC2 (Q9SZI9) - Mitochondrial carrier protein CoAc2 - Arabidopsis thaliana (Mouse-ear cress) - 6 TMS

2.A.29.12.7  Dephospho-coenzyme A (dPCoA) carrier, dPCoAC, of 365 aas and 6 TMSs. dPCoA is the best substrate, but ADP and dADP are also transported. Coenzyme A is not transported but is a strong competive inhibitor (Vozza et al. 2016). Formerly called "alternative testis transcripts open reading frame A".
Example: dPCoAC of Drosophila melanogaster (Fruit fly)
Substrates: dADP, ADP, coenzyme A
Protein: DPCoAC (Q9VDL7) - Alternative testis transcripts open reading frame A, isoform A - Drosophila melanogaster (Fruit fly) - 5 TMS

2.A.29.13.1  Succinate/fumarate antiporter, Sfc1, of 322 aas; essential for growth on ehtanol and acetate (Palmieri et al. 1997; Palmieri et al. 2006).
Example: ACR1 of Saccharomyces cerevisiae [Yeast]
Substrates: succinate(2-), fumarate(2-)
Protein: SFC1 (P33303) - Succinate/fumarate mitochondrial transporter - Saccharomyces cerevisiae (strain ATCC 204508 / S288c) (Baker's yeast) - 2 TMS - Mitochondrion inner membrane / Multi-pass membrane protein
PMIDs: 7908717, 8641269, 17322287, 9395087
Pfam: PF00153

2.A.29.14.1  Mitochondrial Ca2+-activated aspartate/glutamate antiporter carrier with Ca2+-binding EF-hand domain, Aralar of 678 aas and possibly 6 TMSs. The microRNAs, miR-302b and miR-372, regulate mitochondrial metabolism via the SLC25A12 transporter, which controls MAVS-mediated antiviral innate immunity (Yasukawa et al. 2020). Thus, miRNAs modulate the innate immune response by altering mitochondrial dynamics and metabolic demand.
Example: SLC25A12 of Homo sapiens [Animals]
Substrates: glutamate(2-), aspartate(2-)
Protein: SLC25A12 (O75746) - Electrogenic aspartate/glutamate antiporter SLC25A12, mitochondrial - Homo sapiens (Human) - 3 TMS - Mitochondrion inner membrane / Multi-pass membrane protein
Structures: 4P5X, 4P60
OMIM: 603667
PMIDs: 9722566, 11566871, 15815621, 15489334, 10369257, 21269460, 19641205
Pfam: PF00153

2.A.29.14.2  Mitochondrial Ca2+-activated aspartate/glutamate antiporter carrier with a Ca2+-binding EF-hand domain, Citrin of 675 aas and about 8 TMSs, 2 near the N-terminus and 6 nearer the C-terminus of the rotein. Defects in humans cause type II citrullinemia. Citrin deficiency is a rare metabolic disorder prevalent in East and Southeast Asia that affects liver or neurological function throughout various life stages. Early diagnosis and dietary management can improve prognosis for infant onset disease (Tsai et al. 2024). Patients with a history of cholestasis caused by citrin deficiency during infancy have a greater incidence of ADHD than the general population, suggesting that metabolic disturbances during early childhood in individuals with citrin deficiency may have a long-term negative impact on their neurocognitive function (Tsai et al. 2024). A basic understanding of the etiology of citrin deficiency has been presented (Walker 2024).
Example: SLC25A13 of Homo sapiens [Animals]
Substrates: calcium(2+), glutamate(2-), aspartate(2-)
Protein: SLC25A13 (Q9UJS0) - Electrogenic aspartate/glutamate antiporter SLC25A13, mitochondrial - Homo sapiens (Human) - Mitochondrion inner membrane / Multi-pass membrane protein
Structures: 4P5W
OMIM: 603471, 603859, 605814
PMIDs: 10369257, 10642534, 12853948, 15489334, 10610724, 11566871, 19608861, 11793471, 21269460
Pfam: PF00153

2.A.29.14.3  Mitochondrial glutamate carrier 1 (GC1); glutamate:H+ symporter 1 (SLC25A22). It plays a role in glucose-stimulated insulin secretion by β-cells (Casimir et al., 2009), and is responsible for migrating partial seizures in neonatal infancy (MPSI), a severe condition with few known etiologies (Poduri et al. 2013). Early infantile epileptic encephalopathy (EIEE) is a heterogeneous group of severe forms of age-related developmental and epileptic encephalopathies with onset during the first weeks or months of life. EIEE type 3 is caused by variants affecting the function of SLC25A22, which is also responsible for epilepsy of infancy with migrating focal seizures (EIMFS). Lemattre et al. 2019 reported a family with a less severe phenotype of EIEE type 3. Functional studies showed that glutamate oxidation was defective. There are three groups according to the severity of the SLC25A22-related disorders. The variants were classified according to the location of the mutation, depending on the protein domain; patients with two variants located in helical transmembrane domains presented a severe phenotype, whereas patients with at least one variant outside helical transmembrane domains presented a milder phenotype. Thus, there seems to be a continuum of disorders related to SLC25A22 (Lemattre et al. 2019).
Example: SLC25A22 of Homo sapiens [Animals]
Substrates: hydron, glutamate(2-)
Protein: SLC25A22 (Q9H936) - Mitochondrial glutamate carrier 1 - Homo sapiens (Human) - 6 TMS - Mitochondrion inner membrane / Multi-pass membrane protein
OMIM: 609302, 609304
PMIDs: 11897791, 14702039, 15489334, 15592994, 16554811, 21269460
Pfam: PF00153

2.A.29.14.4  Yeast mitochondrial aspartate/glutamate antiporter, Agc1 (Cavero et al., 2003) (also catalyzes glutamate uniport and glutamate:proton symport (Palmieri et al. 2006). Comprised of 902 aas; has a 500 residue N-terminal hydrophilic domain as well as a C-terminal 100 residue hydrophilic domain. Both domains are uniquely found in members of the 2.A.29.14 subfamily.
Example: Agc1 of Saccharomyces cerevisiae (NP_015346) [Yeast]
Substrates: glutamate(2-), aspartate(2-)
Protein: AGC1 (Q12482) - Mitochondrial aspartate-glutamate transporter AGC1 - Saccharomyces cerevisiae (strain ATCC 204508 / S288c) (Baker's yeast) - 2 TMS - Mitochondrion inner membrane / Multi-pass membrane protein
PMIDs: 9169875, 9178508, 14622413, 14576278
Pfam: PF00153

2.A.29.14.5  solute carrier family 25 (glutamate carrier), member 18
Example: SLC25A18 of Homo sapiens [Animals]
Substrates: glutamate(2-)
Protein: SLC25A18 (Q9H1K4) - Mitochondrial glutamate carrier 2 - Homo sapiens (Human) - 6 TMS - Mitochondrion inner membrane / Multi-pass membrane protein
PMIDs: 11897791, 11381032, 15461802, 15489334
Pfam: PF00153

2.A.29.14.6  Solute carrier family 25, member 40, SLC25A40 of 338 aas and 6 TMSs. This mitochondrial inner membrane transporter can be mutated (Y125C) to give hypertriglyceridemia (Rosenthal et al. 2013). It may also be involved in primary Sjögren's syndrome (pSS), a prevalent and disabling form of fatigue (Norheim et al. 2014). SLC25A40 facilitates anticancer drug resistance in human leukemia K562 cells (Kudo et al. 2023).
Example: SLC25A40 of Homo sapiens [Animals]
Substrates: drug
Protein: SLC25A40 (Q8TBP6) - Mitochondrial glutathione transporter SLC25A40 - Homo sapiens (Human) - 6 TMS - Mitochondrion inner membrane / Multi-pass membrane protein
PMIDs: 14702039, 12853948, 12690205, 15489334, 16949250
Pfam: PF00153